4-amino-4-deoxy-alpha-L-arabinose undecaprenyl phosphate biosynthesis in Proteus mirabilis (strain HI4320)

Class: Glycolipid biosynthesis

Sub-pathway: 4-amino-4-deoxy-alpha-L-arabinose undecaprenyl phosphate from UDP-4-deoxy-4-formamido-beta-L-arabinose and undecaprenyl phosphate
Step 1 of 2: Undecaprenyl-phosphate 4-deoxy-4-formamido-L-arabinose transferase, gene arnC (PMI1044), UniProt B4ETL6, EC 2.4.2.53
  UDP-4-deoxy-4-formamido-beta-L-arabinose + di-trans,octa-cis-undecaprenyl phosphate = 4-deoxy-4-formamido-alpha-L-arabinopyranosyl di-trans,octa-cis-undecaprenyl phosphate + UDP [RHEA:27722]
  Location: Cell inner membrane; Multi-pass membrane protein
  Function: Catalyzes the transfer of 4-deoxy-4-formamido-L-arabinose from UDP to undecaprenyl phosphate. The modified arabinose is attached to lipid A and is required for resistance to polymyxin and cationic antimicrobial peptides.
  Evidence for the pathway: by sequence model
Step 2 of 2: Probable 4-deoxy-4-formamido-L-arabinose-phosphoundecaprenol deformylase ArnD, gene arnD (PMI1046), UniProt B4ETL8, EC 3.5.1.n3
  4-deoxy-4-formamido-alpha-L-arabinopyranosyl di-trans,octa-cis-undecaprenyl phosphate + H2O = 4-amino-4-deoxy-alpha-L-arabinopyranosyl di-trans,octa-cis-undecaprenyl phosphate + formate [RHEA:27734]
  Function: Catalyzes the deformylation of 4-deoxy-4-formamido-L-arabinose-phosphoundecaprenol to 4-amino-4-deoxy-L-arabinose-phosphoundecaprenol. The modified arabinose is attached to lipid A and is required for resistance to polymyxin and cationic antimicrobial peptides.
  Evidence for the pathway: by sequence model
